# SLC25A42
Organism: Homo sapiens
Identifier: Q86VD7
Protein name: Mitochondrial coenzyme A transporter SLC25A42

Regulation collected from pathway and interaction resources:
1. NR1I2 (Nuclear receptor subfamily 1 group I member 2) induces transcription of SLC25A42 [HTRI, HTRIdb, DoRothEA confidence D; PMID 19129222]

Intercellular roles and location: intracellular, receptor, transmembrane